Hippo signaling pathway provides novel anti-cancer drug targets
PMC5362547

Possible Homo sapiens genes, matched automatically to the figure's text: MST1, RHO, SAV1, LATS1, LATS2, MOB1A, MOB1B, NF2, AMOT, PTPN14
